RHEA:40575: glutaryl-CoA + H2O = glutarate + CoA + H(+)

Participants:
- glutaryl-CoA [glutaryl-CoA(5−)]: CHEBI:57378; formula C26H37N7O19P3S, charge -5; SMILES CC(C)(COP(=O)([O-])OP(=O)([O-])OC[C@H]1O[C@@H](n2cnc3c(N)ncnc32)[C@H](O)[C@@H]1OP(=O)([O-])[O-])[C@@H](O)C(=O)NCCC(=O)NCCSC(=O)CCCC(=O)[O-]
- H2O [water]: CHEBI:15377; formula H2O, charge 0; SMILES O
- glutarate [glutarate(2−)]: CHEBI:30921; formula C5H6O4, charge -2; SMILES O=C([O-])CCCC(=O)[O-]
- CoA [coenzyme A(4−)]: CHEBI:57287; formula C21H32N7O16P3S, charge -4; SMILES CC(C)(COP(=O)([O-])OP(=O)([O-])OC[C@H]1O[C@@H](n2cnc3c(N)ncnc32)[C@H](O)[C@@H]1OP(=O)([O-])[O-])[C@@H](O)C(=O)NCCC(=O)NCCS
- H(+) [hydron]: CHEBI:15378; formula H, charge 1; SMILES [H+]
Reaction SMILES (left to right): CC(C)(COP(=O)([O-])OP(=O)([O-])OC[C@H]1O[C@@H](N2C=NC3=C2N=CN=C3N)[C@H](O)[C@@H]1OP(=O)([O-])[O-])[C@@H](O)C(=O)NCCC(=O)NCCSC(=O)CCCC(=O)[O-].[H]O[H]>>O=C([O-])CCCC(=O)[O-].CC(C)(COP(=O)([O-])OP(=O)([O-])OC[C@H]1O[C@@H](N2C=NC3=C2N=CN=C3N)[C@H](O)[C@@H]1OP(=O)([O-])[O-])[C@@H](O)C(=O)NCCC(=O)NCCS.[H+]
Status: approved, chemically balanced.
Gene Ontology function: GO:0016289 acyl-CoA hydrolase activity
Specific form of: omega-dicarboxyl-CoA + H2O = a dicarboxylate + CoA + H(+) (RHEA:78267)

Enzymes curated in Swiss-Prot (5 proteins, 3 organisms):
- Homo sapiens (Human): ACOT8, Acyl-coenzyme A thioesterase 8 (O14734; physiological direction left-to-right; by similarity); ACOT4, Peroxisomal succinyl-coenzyme A thioesterase (Q8N9L9; physiological direction left-to-right; experimental; PMID:16940157)
- Mus musculus (Mouse): Acot8, Acyl-coenzyme A thioesterase 8 (P58137; physiological direction left-to-right; experimental; PMID:16141203); Acot4, Peroxisomal succinyl-coenzyme A thioesterase (Q8BWN8; physiological direction left-to-right; experimental; PMID:16141203, PMID:16940157)
- Rattus norvegicus (Rat): Acot8, Acyl-coenzyme A thioesterase 8 (Q8VHK0; physiological direction left-to-right; by similarity)

Literature: PMID:16940157, PMID:16141203
